Reaction: 16-alpha-hydroxypregnenolone hydro-lyase
KEGG reaction R05174

## Equation
16alpha-Hydroxypregnenolone <=> 16,17-Didehydropregnenolone + H2O

## Compounds
H2O (C00001, H2O)
16alpha-Hydroxypregnenolone (C06390, C21H32O3)
16,17-Didehydropregnenolone (C06392, C21H30O2)

## Substrate-product pairs
16alpha-Hydroxypregnenolone / 16,17-Didehydropregnenolone (RC01093)

## Enzymes
16alpha-hydroxyprogesterone dehydratase (EC 4.2.1.98)
